A human disease entry

Genes
- CACNA1B (calcium voltage-gated channel subunit alpha1 B)

Pathways
- Calcium signaling pathway (hsa04020)
- GABAergic synapse (hsa04727)

Networks
- Calcium signaling (nt06528)
- Neuroactive ligand signaling (nt06544)

Name of this disease: Neurodevelopmental disorder with seizures and nonepileptic hyperkinetic movements
KEGG disease H02859
Category: Congenital malformation

Neurodevelopmental disorder with seizures and nonepileptic hyperkinetic movements (NEDNEH) is caused by homozygous or compound heterozygous mutations in the CACNA1B gene and is characterized by epileptic encephalopathy, severe neurodevelopmental delay (often with regression), and a hyperkinetic movement disorder.

Classification
- Human diseases in ICD-11 classification > 20 Developmental anomalies > LD90  Conditions with disorders of intellectual development as a relevant clinical feature
- Pathway-based classification of diseases > Signal transduction > nt06528  Calcium signaling
- Pathway-based classification of diseases > Signal transduction > nt06544  Neuroactive ligand signaling

Cross-references
- ICD-11: LD90.Y
- OMIM: 618497

References
- Gorman KM et al. Bi-allelic Loss-of-Function CACNA1B Mutations in Progressive Epilepsy-Dyskinesia. Am J Hum Genet 104:948-956 (2019) doi:10.1016/j.ajhg.2019.03.005
